Relations of Homo sapiens MIP in Comparative Toxicogenomics Database, through Pathway Commons

MIP is affected by 4,4'-sulfonyldiphenol [PMID 31601247]; N(alpha)-methyl-L-tryptophan [PMID 31054353]; Resveratrol [PMID 23557933]; aflatoxin B1 [PMID 27153756]; benzo[a]pyrene [PMID 17879257, 22316170, 27901495, 32234424]; bisphenol A [PMID 31601247]; ethylparaben [PMID 37690743]; fulvestrant [PMID 31601247]; irinotecan [PMID 18927307]; methotrexate [PMID 24449571]; valproic acid [PMID 29154799].